# L-glutamate:L-cysteine gamma-ligase (ADP-forming)
KEGG reaction R00894

[Equation]
ATP + L-Glutamate + L-Cysteine <=> ADP + Orthophosphate + gamma-L-Glutamyl-L-cysteine

[Compounds]
ATP (C00002, C10H16N5O13P3)
ADP (C00008, C10H15N5O10P2)
Orthophosphate (C00009, H3PO4)
L-Glutamate (C00025, C5H9NO4)
L-Cysteine (C00097, C3H7NO2S)
gamma-L-Glutamyl-L-cysteine (C00669, C8H14N2O5S)

[Substrate-product pairs]
ATP / ADP (RC00002)
L-Cysteine / gamma-L-Glutamyl-L-cysteine (RC00064)
L-Glutamate / gamma-L-Glutamyl-L-cysteine (RC00090)

[Pathways]
Histidine metabolism (map00340)
Glutathione metabolism (map00480)
Metabolic pathways (map01100)
Biosynthesis of secondary metabolites (map01110)
Biosynthesis of cofactors (map01240)

[Modules]
Glutathione biosynthesis, glutamate => glutathione (M00118)
Ergothioneine biosynthesis, bacteria, histidine => ergothioneine (M01062)

[Enzymes]
glutamate---cysteine ligase (EC 6.3.2.2)

[Orthologs]
glutamate---cysteine ligase (gshA, egtA, K01919): Arabidopsis GSH1; E. coli gshA
glutamate---cysteine ligase / carboxylate-amine ligase (gshA, ybdK, K06048): E. coli ybdK
glutamate---cysteine ligase catalytic subunit (GCLC, K11204): human GCLC; budding yeast GSH1
glutamate---cysteine ligase regulatory subunit (GCLM, K11205): human GCLM
glutamate---cysteine ligase / glutathione synthase (gshAB, K28983)

[Cross-references]
RHEA: 13288
